12alpha-Hydroxy-3-oxochola-4,6-dienoate (cpd11235) in ModelSEED biochemistry

formula C24H33O4, charge -1, mass 385.0; SMILES C[C@H](CCC(=O)[O-])[C@H]1CC[C@H]2[C@@H]3C=CC4=CC(=O)CC[C@]4(C)[C@H]3C[C@H](O)[C@]12C; InChIKey DJVAMCYXFUWMLS-QUPGBHKMSA-M

Synonyms: 12-alpha-hydroxy-3 oxochola-4,6-dienoate; 12alpha-hydroxy-3-oxochola-4,6-dien-24-oate; 3-dehydro-delta4,6-deoxycholate

KEGG C15569; MetaCyc CPD-7274; ChEBI 58804

Formed in:
- 7alpha,12alpha-Dihydroxy-3-oxochol-4-enoate => H2O + 12alpha-Hydroxy-3-oxochola-4,6-dienoate (rxn05066, EC 4.2.1.106)
- NAD + 12-alpha-hydroxy-3 oxochol-4-enoate <=> NADH + H+ + 12alpha-Hydroxy-3-oxochola-4,6-dienoate (rxn41554)
- H2O + 3-oxo-delta4,6-cholyl-CoA => CoA + H+ + 12alpha-Hydroxy-3-oxochola-4,6-dienoate (rxn44326)